Endotoxins Induced ECM-Receptor Interaction Pathway Signal Effect on the Function of MUC2 in Caco2/HT29 Co-Culture Cells
Endotoxins Induced ECM-Receptor Interaction Pathway Signal Effect on the Function of MUC2 in Caco2/HT29 Co-Culture Cells. Wenxiang Hu, et al. Front Immunol. 2022;13:916933. PMC9226665, F6

Image of ECM receptor interaction and the focal adhesion signaling pathway. (A), Structure of the mucus layer, cell-cell adhesion, and cell-matrix adhesion of intestinal epithelial cells; (B), Interaction mechanism of the difference factor for ECM receptor interaction and the focal adhesion signaling pathway.

Candidate Homo sapiens genes, from OCR of the figure and alias matching: COL6A2, LAMB2, RHOA, ITGAV, TNC, FN1, IBSP, SRC, ROCK2, CD44, PRD, AGRN, MYL2, HSPG2
